Ptgs2: innate immunity interactions
Curated in InnateDB. Organism: Mus musculus.

Hnrnpa0 physically associates with Ptgs2 mRNA (physical association; Ptgs2 DNA). coimmunoprecipitation, macrophage, PMID 12456657
Ptgs2 forms dimers (self interaction; Ptgs2 DNA, Ptgs2 DNA). x-ray crystallography, PMID 10811226
Ptgs2 physically associates with Nos2 (physical association; Ptgs2 DNA, Nos2 DNA). coimmunoprecipitation, macrophage, ascites, PMID 16373578
Ptgs2 physically associates with Nos2 (physical association; Ptgs2 DNA, Nos2 DNA). coimmunoprecipitation, peritoneal macrophage, PMID 16373578
Sfpi1 physically associates with Ptgs2 promoter (physical association; Ptgs2 DNA). chromatin immunoprecipitation assay, macrophage, ascites, PMID 14966110